AP 23573
Type: chemical
Organism: Homo sapiens
Identifier: CHEBI:79700

Targets:
- AP 23573 (chemical) down-regulates MTOR by chemical inhibition. PMID 20554235